NtcA regulon
Microcystis aeruginosa NIES-843, RegPrecise 3

Biological process: Nitrogen assimilation
Effector: 2-oxoglutarate
Regulator family: CRP
Regulator locus tag: MAE_01830
Regulog: NtcA - Cyanobacteria
Regulator type: Transcription factor
Regulation mode: activator
Size: 29 genes in 20 operons
Method: comparative genomics reconstruction; positions are relative to the first gene's start codon

Regulated operons:
- urtA-urtB-urtC-urtD. Sites: AGTAGCAAAAATTACA at -170 (score 4.7); AGTAGCGAAAGTTACA at -140 (score 4.6). Genes: urtA (MAE_06220): Urea ABC transporter, substrate-binding protein; urtB (MAE_06210): Urea ABC transporter, permease protein 1; urtC (MAE_06200): Urea ABC transporter, permease protein 2; urtD (MAE_06190): Urea ABC transporter, ATP-binding protein 1.
- icd. Site: CGTATAGATAAATACT at -30 (score 3.7). Genes: icd (MAE_62530): Isocitrate dehydrogenase (NADP+).
- amt1. Site: TGTATCAACGAATACA at -213 (score 4.6). Genes: amt1 (MAE_40010): ammonium transporter.
- SYNPCC7002_A0076. Site: TGTAATCGTCGATACA at -99 (score 4.3). Genes: SYNPCC7002_A0076 (MAE_39690): hypothetical protein.
- SYNPCC7002_A2395. Site: TGTAATCATCTTTACA at -87 (score 4.2). Genes: SYNPCC7002_A2395 (MAE_38700): hypothetical protein.
- SYNPCC7002_A1954. Site: TGTAAACTGGGAAACA at -75 (score 3.7). Genes: SYNPCC7002_A1954 (MAE_14410): putative two-component sensor histidine kinase.
- cce_3797. Site: TGTAAATTTAGATACA at -38 (score 4.9). Genes: cce_3797 (MAE_14840): conserved hypothetical protein.
- gifA. Site: TGTAAaAataGATACA at -42 (score 4.9). Genes: gifA (MAE_49490): glutamine synthetase inactivating factor IF.
- glnA. Site: TGTATCgaAaaATACA at -92 (score 4.7). Genes: glnA (MAE_19270): glutamine synthetase, type I.
- glnN. Site: TGTAAtgTtTGATACA at -244 (score 4.7). Genes: glnN (MAE_09050): glutamine synthetase type III.
- nirA. Site: TGTTACAGACAATACA at -190 (score 4.1). Genes: nirA (MAE_18410): Nitrite reductase, ferredoxin dependent.
- MAE_14810-nrtA-nrtB-nrtC-nrtD. Site: TGTAACAATCTATACG at -177 (score 4.2). Genes: MAE_14810: Hypothetical protein; nrtA (MAE_14800): Nitrate/nitrite ABC transporter, substrate-binding protein; nrtB (MAE_14790): Nitrate/nitrite ABC transporter, permease protein; nrtC (MAE_14780): Nitrate/nitrite ABC transporter, ATP-binding protein 1; nrtD (MAE_14770): Nitrate/nitrite ABC transporter, ATP-binding protein 2.
- narB. Site: TGTATTAATAACTACA at -88 (score 4.8). Genes: narB (MAE_53960): Nitrate reductase.
- ntcB. Site: gGTAgCAatTtcTACc at -80 (score 4.1). Genes: ntcB (MAE_09380): Nitrogen assimilation transcriptional activator, LysR family.
- SYNPCC7002_A2101. Site: TGTAAATTTAGATACA at -38 (score 4.9). Genes: SYNPCC7002_A2101 (MAE_14840): Conserved hypothetical protein.
- rpoD. Site: TGTAATTAAAGCTACA at -126 (score 4.9). Genes: rpoD (MAE_54470): RNA polymerase sigma 70 factor.
- SYNPCC7002_A0264. Site: TGTATCTTTAGCTACT at -68 (score 4.8). Genes: SYNPCC7002_A0264 (MAE_18580): Conserved hypothetical protein.
- coxB-coxA-coxC. Site: AGTTATTTTAAATACT at -141 (score 3.8). Genes: coxB (MAE_22930): Cytochrome c oxidase subunit 2 (EC 1.9.3.1); coxA (MAE_22940): Cytochrome c oxidase subunit 1 (EC 1.9.3.1); coxC (MAE_22950): Cytochrome c oxidase subunit 3 (EC 1.9.3.1).
- fur. Site: AGTAATTTTTCATACT at -118 (score 3.7). Genes: fur (MAE_37080): Ferric uptake regulator, Fur family.
- urtE. Site: GGTTGACAATGTTACA at -8 (score 3.8). Genes: urtE (MAE_06180): Urea ABC transporter, ATP-binding protein 2.
